Glycine biosynthesis in Desulfosudis oleivorans (strain DSM 6200 / JCM 39069 / Hxd3) (Desulfococcus oleovorans)

Class: Amino-acid biosynthesis

Sub-pathway: glycine from L-serine
Step 1 of 1: Serine hydroxymethyltransferase, gene glyA (Dole_2082), UniProt A8ZTV3, EC 2.1.2.1
  (6R)-5,10-methylene-5,6,7,8-tetrahydrofolate + glycine + H2O = (6S)-5,6,7,8-tetrahydrofolate + L-serine [RHEA:15481]
  Cofactors: pyridoxal 5'-phosphate
  Location: Cytoplasm
  Function: Catalyzes the reversible interconversion of serine and glycine with tetrahydrofolate (THF) serving as the one-carbon carrier. This reaction serves as the major source of one-carbon groups required for the biosynthesis of purines, thymidylate, methionine, and other important biomolecules. Also exhibits THF-independent aldolase activity toward beta-hydroxyamino acids, producing glycine and aldehydes, via a retro-aldol mechanism.
  Evidence for the pathway: by sequence model
